A biochemical reaction

[Equation]
ATP + L-Aspartate + Ammonia <=> ADP + Orthophosphate + L-Asparagine

[Compounds]
  ATP (C00002, C10H16N5O13P3)
  ADP (C00008, C10H15N5O10P2)
  Orthophosphate (C00009, H3PO4)
  Ammonia (C00014, NH3)
  L-Aspartate (C00049, C4H7NO4)
  L-Asparagine (C00152, C4H8N2O3)

[Substrate-product pairs]
  ATP / ADP (RC00002)
  L-Aspartate / L-Asparagine (RC00010)
  Ammonia / L-Asparagine (RC02798)

The reaction described above: L-aspartate:ammonia ligase (ADP-forming)
KEGG reaction R00482

[Enzymes]
  aspartate---ammonia ligase (ADP-forming) (EC 6.3.1.4)

[Cross-references]
  RHEA: 14200
